Compound: 6alpha-Fluoro-11beta,17-dihydroxypregn-4-ene-3,20-dione
KEGG compound C15172
Also called: 6alpha-Fluoro-11beta,17-dihydroxyprogesterone

Properties
  Formula: C21H29FO4
  Exact mass: 364.205
  Mol weight: 364.451

Cross-references
  PubChem: 17396169
  ChEBI: 79690
  NIKKAJI: J2.793.248G
